Pathway figure: Cell Cycle M-Phase Genes Are Highly Upregulated in Anaplastic Thyroid Carcinoma
Paper: Cell Cycle M-Phase Genes Are Highly Upregulated in Anaplastic Thyroid Carcinoma. Paul Weinberger, et al. Thyroid. 2017 Feb 1;27(2):236-252. PMC5314727, F4
Automatic matches of the figure's words to Homo sapiens gene names (unchecked): MME, EPB41L5, SLC16A1, INF2, PLS1, CXADR, ANLN, DIAPH3, CCNB2, RACGAP1, KIF20A, GTSE1, SCAMP1, ANXA3, PYGL, KIF23, SPC24, ASS1, GPRASP1, ABHD2, SHCBP1, BCAT1, SHOX2, SEC63, UBL3, PCP4, E2F7, RIPK4, KIF4A, ZMYND11, CENPA, ASPM, CENPN, CENPE, CENPI, NUF2, GPSM2, CLIC3, SYNE4, CCBE1, HGF, LTBP1, SPINT2, MAL, CAV2, SHISA2, ANPEP, PKP4, PLAUR, OSMR, MELK, TRIP13, CDKN3, SELENBP1, STMN1, PPL, GALNT12, RALA, RALGPS1, MRTO4, AURKA, BUB1, MKI67, STIL, RGL3, UCK2, CTPS1, RRM2, PEBP1, FSCN1, FANCI, NEDD9, PEX1

Caption: Four top-scoring networks from Ingenuity Pathway Analysis of anaplastic thyroid carcinoma specific genes. Each gene is represented as a node, and an edge represents an interaction between two nodes. Red nodes indicate upregulated genes, whereas green indicates downregulated genes. White nodes indicate genes not present in ATC-specific gene set. A solid line represents direct functional interaction, while a dotted line represents an indirect interaction. An arrow indicates action of a gene product on a target. Blue bars denote cellular compartments. Color images available online at www.liebertpub.com/thy
